Category: I kappa B kinases
Organism: Homo sapiens
Source: HGNC, mainclass

Members (4):
- CHUK, IKBKB, IKBKE, TBK1